Pathway figure: ARID1A mutation and anticancer agents on the PI3K/AKT pathway
Paper: ARID1A gene mutation in ovarian and endometrial cancers (Review). TAKASHI TAKEDA, et al. Oncol Rep. 2016 Feb;35(2):607-613. PMC4689482, F2
Automatic matches of the figure's words to Homo sapiens gene names (unchecked): KRAS, PTEN, BRAF, ARID1A, MTOR

Caption: Effects of ARID1A mutation and anticancer agents on the PI3K/AKT pathway. ARID1A mutations frequently co-occur with mutations of PTEN and PIK3CA. PTEN mutation inactivates PTEN and PIK3CA mutation activates PI3K, which lead to stimulation of cell growth, proliferation and survival. Temsirolimus inhibits the PI3K/AKT/mTOR signaling pathway by binding to the mTORC1 complex (). Sorafenib is a multikinase inhibitor that targets the mitogen-activated protein kinase (MAPK) pathway, and also inhibits vascular endothelial growth factor receptor (VEGFR) and platelet-derived growth factor receptor (PDGFR).
